(11E)-octadecenoyl-CoA (cpd40423) in ModelSEED biochemistry

formula C39H64N7O17P3S, charge -4; SMILES CCCCCC/C=C/CCCCCCCCCC(=O)SCCNC(=O)CCNC(=O)[C@H](O)C(C)(C)COP(=O)([O-])OP(=O)([O-])OC[C@H]1O[C@@H](n2cnc3c(N)ncnc32)[C@H](O)[C@@H]1OP(=O)([O-])[O-]; InChIKey HEJOXXLSCAQQGQ-CNUSVTAZSA-J

Synonyms: (11E)-octadecenoyl-coenzyme A(4-); 3'-phosphonatoadenosine 5'-{3-[(3R)-3-hydroxy-2,2-dimethyl-4-({3-[(2-{[(11E)-octadec-11-enoyl]sulfanyl}ethyl)amino]-3-oxopropyl}amino)-4-oxobutyl] diphosphate}; trans-vaccenoyl-CoA(4-); trans-vaccenoyl-coenzyme A(4-)

ChEBI 74296

Consumed in:
- O2 + 2 H+ + (11E)-octadecenoyl-CoA + 2 Fe(II)-[cytochrome b5] <=> 2 H2O + 9-cis, 11-trans-octadecadienoyl-CoA + 2 Fe(III)-[cytochrome b5] (rxn50575)
- O2 + 2 H+ + (11E)-octadecenoyl-CoA + 2 Fe(II)-[cytochrome b5] <=> 2 H2O + (11E,13Z)-octadecadienoyl-CoA + 2 Fe(III)-[cytochrome b5] (rxn52206)
- O2 + 2 H+ + (11E)-octadecenoyl-CoA + 2 Fe(II)-[cytochrome b5] <=> 2 H2O + (5Z,11E)-octadecadienoyl-CoA + 2 Fe(III)-[cytochrome b5] (rxn52207)
- O2 + 2 H+ + (11E)-octadecenoyl-CoA + 2 Fe(II)-[cytochrome b5] <=> 2 H2O + (6Z,11E)-octadecadienoyl-CoA + 2 Fe(III)-[cytochrome b5] (rxn52208)